EC 3.5.1.5: urease (BRENDA) (part 4 of 10)
Reaction: Urea + H2O = CO2 + 2 NH3
Application in Canavalia ensiformis: medicine (use of jack bean urease as a model enzyme for Helicobacter pylori urease. Development of organobismuth components without antifungal activity against Saccharomyces cerevisiae but with antibacterial activity) [Murafuji 2006]; biotechnology (immobilization of urease on arylamine glass beads results in improved thermal, storage and operational stability. Because of inertness of support and stability of immobilized urease, the preparation can find applications in artificial kidney and urea estimation in biological fluids) [Mangaldas 2010]; analysis (urease is used to calculate the amount of urea in biological solutions in order to remove urea from blood, waste water, fruit juice and foods. Enhancement of stability of immobilised urease by biocompatible polymer-conjugated magnetic beads for industrial application based on removal of urea) [Dogac 2016]; industry (enhancement of stability of immobilised urease by biocompatible polymer-conjugated magnetic beads for industrial application based on removal of urea) [Dogac 2016]; medicine (a novel immunoconjugate (L-DOS47) is developed and characterized as a therapeutic agent for tumors expressing CEACAM6. The single domain antibody AFAIKL2, which targets CEACAM6, is expressed in the Escherichia coli BL21 (DE3) pT7-7 system. High purity urease is extracted and purified from Jack bean meal. AFAIKL2 is activated using N-succinimidyl [4-iodoacetyl]aminobenzoate (SIAB) as the cross-linker and then conjugated to urease. The specificity and cytotoxicity of L-DOS47 is confirmed by screening in four cell lines (BxPC-3, A549, MCF7, and CEACAM6-transfected H23). BxPC-3, a CEACAM6-expressing cell line is most susceptible to L-DOS47. L-DOS47 is a potential therapeutic agent in human phase I clinical studies for nonsmall cell lung cancer) [Tian 2015]
Names used in Canavalia ensiformis: JBU [Amtul 2004, Balasubramanian 2010, Tekiner 2012]; JBURE-II [Mulinari 2007]; canatoxin (presence of a family of urease related genes in Canavalia ensiformis with at least three members: canatoxin, JBU and JBURE-II) [Follmer 2008]; JBU (presence of a family of urease related genes in Canavalia ensiformis with at least three members: canatoxin, JBU and JBURE-II) [Follmer 2008]; JBURE-II (family of urease related genes in Canavalia ensiformis with at least three members: canatoxin, JBU and JBURE-II) [Follmer 2008]; urease [Zaheer-ul-Haq 2008, Font 2008, Kot 2008, Krajewska 2008, Ansari 2009, Balasubramanian 2009, Marlier 2010, Kot 2010, Shabana 2010, You 2010, Arfan 2010, Akhtar 2010, Krajewska 2011, Balasubramanian 2010, Krajewska 2009, Khan 2010a, Mangaldas 2010, Berlicki 2012, Khan 2010b, Aslam 2011, Defferrari 2011]; Urea amidohydrolase [Kot 2008]; urease JBURE-IIb [Mulinari 2011]; jack bean urease [Tekiner 2012]

Protein in Sporosarcina pasteurii: DSM 33 [Christians 1986]; studied in [Dixon 1976, Houimel 1999, Amtul 2004, Amtul 2006, Khan 2006a, Olivera-Severo 2006, Ayaz 2006, Krajewska 2009, Khan 2010a, Berlicki 2012, Lodhi 2014, Khan 2014a, Benini 2014]; CCM 2056 [Vassiliou 2008]; ureA (P41022), ureB (P41021), ureC (P41020) (P41022 i.e. subunit A, P41021 i.e. subunit B, P41020 i.e. subunit C) [Benini 2013]; ureA (P41022) [Bano 2018, Mazzei 2016, Mazzei 2017]
Natural substrates and products in Sporosarcina pasteurii: urea + H2O -> CO2 + 2 NH3 [Lodhi 2014, Benini 2013, Mazzei 2016, Mazzei 2017]
Substrates and products in Sporosarcina pasteurii: urea + H2O -> CO2 + NH3 [Christians 1986, Dixon 1976, Houimel 1999, Krajewska 2009, Khan 2010a]; urea + H2O -> CO2 + 2 NH3 [Amtul 2004, Vassiliou 2008, Bano 2018]; platelet aggregation induced by Bacillus pasteurii urease is mediated by lipoxygenase-derived eicosanoids and secretion of ADP from the platelets through a calcium-dependent mechanism [Olivera-Severo 2006]; urea + H2O -> 2 NH3 + CO2 [Berlicki 2012]
Metals and ions in Sporosarcina pasteurii: Nickel (nickel metalloenzyme) [Christians 1986, Dixon 1976]; Nickel (each of the 4 subunits contains 1 atom of nickel) [Christians 1986]; Ni2+ (nickel metallocentre) [Lodhi 2014]; Ni2+ (dependent on, active site bound) [Benini 2013]; Ni2+ (nickel-dependent enzyme, active site bound) [Benini 2014]; Ni2+ (the enzyme uses two Ni(II) ions in the active site) [Mazzei 2016]; Ni2+ (Ni(II)-containing enzyme) [Mazzei 2017]
Inhibitors (-) in Sporosarcina pasteurii: 2,2'-bi-1,3,4-oxadiazole-5,5'(4H,4'H)-dithione [Amtul 2004]; 2,2'-bi-1,3,4-thiadiazole-5,5'(4H,4'H)-dithione [Amtul 2004]; 4-(4-benzoyl-5-thioxo-4,5-dihydro-1,3,4-thiadiazol-2-yl)phenyl benzoate [Amtul 2004]; 4-amino-5-(4-hydroxyphenyl)-2,4-dihydro-3H-1,2,4-triazole-3-thione [Amtul 2004]; 4-amino-5-pyridin-4-yl-2,4-dihydro-3H-1,2,4-triazole-3-thione [Amtul 2004]; 5-(1-naphthyl)-1,3,4-oxadiazole-2(3H)-thione [Amtul 2004]; 5-(3-hydroxyphenyl)-1,3,4-oxadiazole-2(3H)-thione [Amtul 2004]; 5-(4-hydroxyphenyl)-1,3,4-oxadiazole-2(3H)-thione [Amtul 2004]; 5-(4-hydroxyphenyl)-1,3,4-thiadiazole-2(3H)-thione [Amtul 2004]; 5-(4-propoxyphenyl)-3-propyl-1,3,4-thiadiazole-2(3H)-thione [Amtul 2004]; 5-benzhydryl-1,3,4-oxadiazole-2(3H)-thione [Amtul 2004]; 5-benzhydryl-1,3,4-thiadiazole-2(3H)-thione [Amtul 2004]; 5-benzyl-1,3,4-oxadiazole-2(3H)-thione [Amtul 2004]; 5-cyclohexyl-1,3,4-oxadiazole-2(3H)-thione [Amtul 2004]; 5-phenyl-1,3,4-oxadiazole-2(3H)-thione [Amtul 2004]; 5-phenyl-1,3,4-thiadiazole-2(3H)-thione [Amtul 2004]; 5-pyridin-4-yl-1,3,4-oxadiazole-2(3H)-thione [Amtul 2004]; 5-pyridin-4-yl-1,3,4-thiadiazole-2(3H)-thione [Amtul 2004]; 5-[(5-thioxo-4,5-dihydro-1,3,4-oxadiazol-2-yl)methyl]-1,3,4-oxadiazole-2(3H)-thione [Amtul 2004]; 5-[(5-thioxo-4,5-dihydro-1,3,4-thiadiazol-2-yl)methyl]-1,3,4-thiadiazole-2(3H)-thione [Amtul 2004]; 5-[3-(5-thioxo-4,5-dihydro-1,3,4-oxadiazol-2-yl)propyl]-1,3,4-oxadiazole-2(3H)-thione [Amtul 2004]; 5-[3-(benzyloxy)phenyl]-1,3,4-oxadiazole-2(3H)-thione [Amtul 2004]; 5-[4-(benzyloxy)phenyl]-1,3,4-oxadiazole-2(3H)-thione [Amtul 2004]; 5-[4-(tert-butyl-dimethyl-silanyloxy)-phenyl]-3H-[1,3,4]oxadiazole-2-thione [Amtul 2004]; 5-[4-(tert-butyl-dimethyl-silanyloxy)-phenyl]-3H-[1,3,4]thiadiazole-2-thione [Amtul 2004]; (2S)-2-(dimethylamino)-3-(ethylthio)propan-1-ol (noncompetitive, 50% inhibition at 0.029 mM) [Amtul 2006]; (2S)-2-(dimethylamino)-3-ethoxypropane-1-thiol (noncompetitive, 50% inhibition at 0.020 mM) [Amtul 2006]; (2S)-2-(dimethylamino)-3-mercaptopropan-1-ol (noncompetitive, 50% inhibition at 0.025 mM) [Amtul 2006]; (2S)-2-(dimethylamino)-3-methoxypropane-1-thiol (noncompetitive, 50% inhibition at 0.036 mM) [Amtul 2006]; N-dimethyl-L-cysteine (noncompetitive, 50% inhibition at 0.01 mM) [Amtul 2006]; N-dimethyl-S-methyl-L-cysteine (noncompetitive, 50% inhibition at 0.110 mM) [Amtul 2006]; S-ethyl-L-cysteine (noncompetitive, 50% inhibition at 0.030 mM) [Amtul 2006]; (R)-4-methoxydalbergione (50% inhibition at 0.059 mM, isolated from roots of Ranunculus repens) [Khan 2006a]
Inhibitors (-) in Sporosarcina pasteurii: (R)-dalbergiophenol (50% inhibition at 0.025 mM, isolated from roots of Ranunculus repens) [Khan 2006a]; 3,4,5-Trihydroxybenzoate (50% inhibition at 0.022 mM) [Khan 2006a]; Thiourea (50% inhibition at 0.015 mM) [Khan 2006a]; 7'-hydroxy-2,2'-dioxo-2H,2'H-6,8'-bichromen-7-yl alpha-L-mannopyranoside [Ayaz 2006]; 7'-hydroxy-2,2'-dioxo-3'-[(2-oxo-2H-chromen-7-yl)oxy]-2H,2'H-8,8'-bichromen-7-yl alpha-D-glucopyranoside [Ayaz 2006]; 7'-methoxy-2,2'-dioxo-3'-[(2-oxo-2H-chromen-7-yl)oxy]-2H,2'H-8,8'-bichromen-7-yl alpha-D-glucopyranoside [Ayaz 2006]; 7-hydroxy-2,2'-dioxo-2H,2'H-6,8'-bichromen-7'-yl alpha-L-mannopyranoside [Ayaz 2006]; 7-[(7-methoxy-2-oxo-2H-chromen-3-yl)oxy]-2-oxo-2H-chromen-6-yl alpha-D-glucopyranoside [Ayaz 2006]; 8-hydroxy-3-[(6-hydroxy-2-oxo-2H-chromen-7-yl)oxy]-2-oxo-2H-chromen-7-yl beta-D-glucopyranoside [Ayaz 2006]; Thiourea [Ayaz 2006, Khan 2014a]; ([[(benzyloxy)carbonyl]amino]methyl)methylphosphinothioic O-acid [Vassiliou 2008]; aminomethyl(P-methyl)phosphinic acid [Vassiliou 2008]; methyl[(methylamino)methyl]phosphinic acid [Vassiliou 2008, Berlicki 2012]; N-(N'-benzyloxycarbonylglycyl)aminomethyl(P-methyl)phosphinothioic acid [Vassiliou 2008]; N-benzyloxycarbonylaminomethyl(P-methyl)phosphinic acid [Vassiliou 2008]; N-glycyl-aminomethyl(P-methyl)phosphinic acid [Vassiliou 2008]; N-[[hydroxy(methyl)phosphoryl]methyl]-L-phenylalaninamide [Vassiliou 2008]; N-[[hydroxy(methyl)phosphoryl]methyl]-L-serinamide [Vassiliou 2008]; N-[[hydroxy(methyl)phosphoryl]methyl]-L-valinamide [Vassiliou 2008]; N2-[(benzyloxy)carbonyl]-N-[[hydroxy(methyl)phosphoryl]methyl]glycinamide [Vassiliou 2008]; O-benzyl-N-[[hydroxy(methyl)phosphoryl]methyl]-L-serinamide [Vassiliou 2008]; Acetohydroxamic acid [Khan 2010a, Bano 2018]; methyl 2-amino-4,5,6,7,8,9-hexahydrocycloocta[b]thiophene-3-carboxylate [Khan 2010a]; methyl 2-amino-4,5,6,7-tetrahydro-1-benzothiophene-3-carboxylate [Khan 2010a]; methyl 2-amino-4-methylthiophene-3-carboxylate [Khan 2010a]; methyl 2-amino-5,6,7,8-tetrahydro-4H-cyclohepta[b]thiophene-3-carboxylate [Khan 2010a]; methyl 2-amino-5,6-dihydro-4H-cyclopenta[b]thiophene-3-carboxylate [Khan 2010a]; methyl 2-[(methoxycarbonyl)amino]-4,5,6,7-tetrahydro-1-benzothiophene-3-carboxylate [Khan 2010a]; methyl 2-[bis(chlorocarbonyl)amino]-4,5,6,7-tetrahydro-1-benzothiophene-3-carboxylate [Khan 2010a]; methyl 2-[[(chloromethoxy)carbonyl]amino]-4,5,6,7-tetrahydro-1-benzothiophene-3-carboxylate [Khan 2010a]; methyl 2-[[(chloromethoxy)carbonyl]amino]-5,6,7,8-tetrahydro-4H-cyclohepta[b]thiophene-3-carboxylate [Khan 2010a]
Inhibitors (-) in Sporosarcina pasteurii: methyl 2-[[(dichloromethoxy)carbonyl]amino]-4,5,6,7-tetrahydro-1-benzothiophene-3-carboxylate [Khan 2010a]; methyl 2-[[(methylsulfanyl)carbonothioyl]amino]-4,5,6,7-tetrahydro-1-benzothiophene-3-carboxylate [Khan 2010a]; (aminomethyl)methylphosphinic acid [Berlicki 2012]; (aminomethyl)phosphonic acid [Berlicki 2012]; [(acetylamino)methyl]methylphosphinic acid [Berlicki 2012]; [(acetylamino)methyl]phosphonic acid [Berlicki 2012]; [(benzylamino)methyl]methylphosphinic acid [Berlicki 2012]; [(dimethylamino)methyl]methylphosphinic acid [Berlicki 2012]; [(dimethylamino)methyl]phosphonic acid [Berlicki 2012]; [(methylamino)methyl]phosphonic acid [Berlicki 2012]; [[benzyl(methyl)amino]methyl]phosphonic acid [Berlicki 2012]; 4-hydroxy-3-[(2E)-1-(4-hydroxy-2-oxo-4a,8a-dihydro-2H-chromen-3-yl)-3-phenylprop-2-en-1-yl]-2H-chromen-2-one (competitive inhibition) [Lodhi 2014]; 4-hydroxy-3-[(2E)-1-(4-hydroxy-2-oxo-4a,8a-dihydro-2H-chromen-3-yl)but-2-en-1-yl]-2H-chromen-2-one (uncompetitive inhibition) [Lodhi 2014]; 4-hydroxy-3-[(4-hydroxy-2-oxo-4a,8a-dihydro-2H-chromen-3-yl)(1H-indol-3-yl)methyl]-2H-chromen-2-one (competitive inhibition; uncompetitive inhibition) [Lodhi 2014]; 4-hydroxy-3-[(4-hydroxy-2-oxo-4a,8a-dihydro-2H-chromen-3-yl)(1H-pyrrol-3-yl)methyl]-2H-chromen-2-one (uncompetitive inhibition) [Lodhi 2014]; 4-hydroxy-3-[(4-hydroxy-2-oxo-4a,8a-dihydro-2H-chromen-3-yl)(3-methoxyphenyl)methyl]-2H-chromen-2-one (competitive inhibition) [Lodhi 2014]; 4-hydroxy-3-[(4-hydroxy-2-oxo-4a,8a-dihydro-2H-chromen-3-yl)(pyridin-4-yl)methyl]-2H-chromen-2-one (noncompetitive inhibition) [Lodhi 2014]; 4-hydroxy-3-[(4-hydroxy-2-oxo-4a,8a-dihydro-2H-chromen-3-yl)methyl]-2H-chromen-2-one (competitive inhibition, enzyme-ligand interaction analysis, structure, overview) [Lodhi 2014]; 4-hydroxy-3-[1-(4-hydroxy-2-oxo-4a,8a-dihydro-2H-chromen-3-yl)ethyl]-2H-chromen-2-one (uncompetitive inhibition, enzyme-ligand interaction analysis, structure, overview) [Lodhi 2014]; 4-hydroxy-3-[1-(4-hydroxy-2-oxo-4a,8a-dihydro-2H-chromen-3-yl)pentyl]-2H-chromen-2-one (competitive inhibition) [Lodhi 2014]; potent urease inhibitory activity of biscoumarins, mechanisms of inhibition using the nickel containing active sites of the enzyme, overview. Some of the compounds competitively inhibit Bacillus pasteurii urease through interactionwith the nickel metallocentre, as deduced from Michaelis-Menten kinetics, UV-visible absorbance spectroscopic, and molecular docking simulation studies, some comppounds behave differently. Biscoumarins bind at phenyl ring as the major active pharmacophore [Lodhi 2014]
Inhibitors (-) in Sporosarcina pasteurii: 2-thioxo-5-(2,3,4-trihydroxybenzylidene)dihydro-4,6(1H,5H)-pyrimidinedione [Khan 2014a]; 5-(1,4-dihydro-9-anthracenylmethylene)-2-thioxodihydro-4,6(1H,5H)-pyrimidinedione [Khan 2014a]; 5-(1H-indol-3-ylmethylene)-2-thioxodihydro-4,6(1H,5H)-pyrimidinedione [Khan 2014a]; 5-(2,4-dihydroxybenzylidene)-2-thioxodihydro-4,6(1H,5H)-pyrimidinedione [Khan 2014a]; 5-(2-aminobenzylidene)-2-thioxodihydro-4,6(1H,5H)-pyrimidinedione [Khan 2014a]; 5-(2-bromo-4,5-dimethoxybenzylidene)-2-thioxodihydro-4,6(1H,5H)-pyrimidinedione [Khan 2014a]; 5-(2-hydroxy-3-methoxybenzylidene)-2-thioxodihydro-4,6(1H,5H)-pyrimidinedione [Khan 2014a]; 5-(2-hydroxy-5-methoxybenzylidene)-2-thioxodihydro-4,6(1H,5H)-pyrimidinedione [Khan 2014a]; 5-(2-methylbenzylidene)-2-thioxodihydro-4,6(1H,5H)-pyrimidinedione [Khan 2014a]; 5-(2-thienylmethylene)-2-thioxodihydro-4,6(1H,5H)-pyrimidinedione [Khan 2014a]; 5-(3,4-dihydroxybenzylidene)-2-thioxodihydro-4,6(1H,5H)-pyrimidinedione [Khan 2014a]; 5-(3,4-dimethoxybenzylidene)-2-thioxodihydro-4,6(1H,5H)-pyrimidinedione [Khan 2014a]; 5-(3,5-dibromo-4-hydroxybenzylidene)-2-thioxodihydro-4,6(1H,5H)-pyrimidinedione [Khan 2014a]; 5-(3,5-dichloro-2-hydroxybenzylidene)-2-thioxodihydro-4,6(1H,5H)-pyrimidinedione [Khan 2014a]; 5-(3-hydroxy-4-methoxybenzylidene)-2-thioxodihydro-4,6(1H,5H)-pyrimidinedione [Khan 2014a]; 5-(4-bromo-2,5-dimethoxybenzylidene)-2-thioxodihydro-4,6(1H,5H)-pyrimidinedione [Khan 2014a]; 5-(4-ethoxybenzylidene)-2-thioxodihydro-4,6(1H,5H)-pyrimidinedione [Khan 2014a]; 5-(4-hydroxy-3,5-dimethoxybenzylidene)-2-thioxodihydro-4,6(1H,5H)-pyrimidinedione [Khan 2014a]; 5-(4-hydroxy-3-iodo-5-methoxybenzylidene)-2-thioxodihydro-4,6(1H,5H) pyrimidinedione [Khan 2014a]; 5-(4-pyridinylmethylene)-2-thioxodihydro-4,6(1H,5H)-pyrimidinedione [Khan 2014a]; 5-(4-[[4,6-dioxo-2-thioxotetrahydro-5(2H)pyrimidinylidene]methyl]-benzylidene)-2-thioxodihydro-4,6(1H,5H)-pyrimidinedione [Khan 2014a]; 5-[(2-hydroxy-1-naphthyl)methylene]-2-thioxodihydro-4,6(1H,5H)-pyrimidinedione [Khan 2014a]; 5-[(5-methyl-2-furyl)methylene]-2-thioxodihydro-4,6(1H,5H)pyrimidinedione [Khan 2014a]; 5-[(6-bromo-4-chloro-2-oxo-2H-chromen-3-yl)methylene]-2-thioxodihydro 4,6(1H,5H)-pyrimidinedione [Khan 2014a]; 5-[(6-methyl-2-pyridinyl)methylene]-2-thioxodihydro-4,6(1H,5H)-pyrimidinedione [Khan 2014a]; 5-[4(dimethylamino) benzylidene]-2-thioxodihydro-4,6(1H,5H)-pyrimidinedione [Khan 2014a]; 5-[4-(methylsulfanyl)benzylidene]-2-thioxodihydro-4,6(1H,5H) pyrimidinedione [Khan 2014a]
Inhibitors (-) in Sporosarcina pasteurii: synthesis and structure-activity relationship of thiobarbituric acid derivatives as potent inhibitors of urease, overview [Khan 2014a]; citrate (binding of the ligand to the active site involves stabilizing interactions, such as a carboxylate group that binds the nickel ions at the active site and several hydrogen bonds with the surrounding residues) [Benini 2013]; fluoride (two fluoride anions are coordinated to the Ni(II) ions in the active site, in terminal and bridging positions. One fluoride competitively binds to the Ni(II) ion proposed to coordinate urea in the initial step of the catalytic mechanism, while another fluoride uncompetitively substitutes the Ni(II)-bridging hydroxide, blocking its nucleophilic attack on urea. Kinetic studies on the fluoride-induced inhibition of urease, mixed competitive and predominant uncompetitive mechanism that increases by increasing the pH, and a lesser competitive inhibition that increases by lowering the pH, overview) [Benini 2014]; N-(2,4-dichlorophenyl)-N'-(3,4-dimethylphenyl)thiourea [Bano 2018]; N-(2,4-dichlorophenyl)-N'-(3,5-dimethylphenyl)thiourea [Bano 2018]; N-(2,4-dichlorophenyl)-N'-(4-ethylphenyl)thiourea [Bano 2018]; N-(2,4-difluorophenyl)-N'-(2-iodophenyl)thiourea [Bano 2018]; N-(2,4-difluorophenyl)-N'-(3,4-dimethylphenyl)thiourea [Bano 2018]; N-(2,4-difluorophenyl)-N'-(3,5-dimethylphenyl)thiourea [Bano 2018]; N-(2,4-difluorophenyl)-N'-(4-iodophenyl)thiourea [Bano 2018]; N-(2,5-dimethylphenyl)-N'-(3-methoxyphenyl)thiourea [Bano 2018]; N-(2,5-dimethylphenyl)-N'-[3-(trifluoromethyl)phenyl]thiourea [Bano 2018]; N-(2-bromophenyl)-N'-(4-ethylphenyl)thiourea [Bano 2018]; N-(2-bromophenyl)-N'-(5-chloro-2,4-dimethoxyphenyl)thiourea [Bano 2018]; N-(2-bromophenyl)-N'-[2-hydroperoxy-5-(trifluoromethyl)phenyl]thiourea [Bano 2018]; N-(2-bromophenyl)-N'-[3-(methylsulfanyl)phenyl]thiourea [Bano 2018]; N-(2-chloro-4,6-dimethoxyphenyl)-N'-(3-chlorophenyl)thiourea [Bano 2018]; N-(2-chloro-4,6-dimethoxyphenyl)-N'-[3-(trifluoromethyl)phenyl]thiourea [Bano 2018]; N-(2-iodophenyl)-N'-(3-methoxyphenyl)thiourea [Bano 2018]; N-(3,4-dimethylphenyl)-N'-[2-(trifluoromethyl)phenyl]thiourea [Bano 2018]; N-(3,4-dimethylphenyl)-N'-[2-hydroperoxy-5-(trifluoromethyl)phenyl]thiourea [Bano 2018]; N-(3,4-dimethylphenyl)-N'-[3-(trifluoromethyl)phenyl]thiourea [Bano 2018]; N-(3,5-dimethylphenyl)-N'-(3-methoxyphenyl)thiourea [Bano 2018]; N-(3-chlorophenyl)-N'-(3-nitrophenyl)thiourea [Bano 2018]; N-(3-chlorophenyl)-N'-[2-methoxy-5-(trifluoromethyl)phenyl]thiourea [Bano 2018]
Inhibitors (-) in Sporosarcina pasteurii: N-(3-methoxyphenyl)-N'-(3-nitrophenyl)thiourea [Bano 2018]; N-(4-bromophenyl)-N'-(2,4-difluorophenyl)thiourea [Bano 2018]; N-(4-bromophenyl)-N'-(3-chlorophenyl)thiourea [Bano 2018]; N-(4-bromophenyl)-N'-(3-fluorophenyl)thiourea [Bano 2018]; N-(4-bromophenyl)-N'-(3-methoxyphenyl)thiourea [Bano 2018]; N-(4-chlorophenyl)-N'-[2-(trifluoromethyl)phenyl]thiourea [Bano 2018]; N-(4-ethylphenyl)-N'-(3-methoxyphenyl)thiourea [Bano 2018]; N-(4-ethylphenyl)-N'-[3-(trifluoromethyl)phenyl]thiourea [Bano 2018]; N-(4-fluoro-3-nitrophenyl)-N'-(3-methoxyphenyl)thiourea [Bano 2018]; N-(4-iodophenyl)-N'-(3-methoxyphenyl)thiourea [Bano 2018]; N-(4-iodophenyl)-N'-[3-(trifluoromethyl)phenyl]thiourea [Bano 2018]; N-(5-chloro-2,4-dimethoxyphenyl)-N'-(3-methoxyphenyl)thiourea [Bano 2018]; N-(5-chloro-2,4-dimethoxyphenyl)-N'-[2-(trifluoromethyl)phenyl]thiourea [Bano 2018]; N-(5-chloro-2-methylphenyl)-N'-(3,4-dichlorophenyl)thiourea [Bano 2018]; N-[3-(methylsulfanyl)phenyl]-N'-[2-(trifluoromethyl)phenyl]thiourea [Bano 2018]; sulfite (competitive inhibitor. The structure of the urease-sulfite complex, determined at 1.65 A resolution, shows the inhibitor bound to the dinuclear Ni(II) center of urease in a tridentate mode involving bonds between the two Ni(II) ions in the active site and all three oxygen atoms of the inhibitor) [Mazzei 2016]; catechol (irreversibly inactivates the enzyme with a complex radical-based autocatalytic multistep mechanism) [Mazzei 2017]
Ki in Sporosarcina pasteurii: 0.002 mM for 2,2'-bi-1,3,4-thiadiazole-5,5'(4H,4'H)-dithione (pH 5.0, 30°C) [Amtul 2004]; 0.002 mM for 5-(4-hydroxyphenyl)-1,3,4-thiadiazole-2(3H)-thione (pH 5.0, 30°C) [Amtul 2004]; 0.002 mM for 5-(4-hydroxyphenyl)-1,3,4-thiadiazole-2(3H)-thione (pH 8.2, 30°C) [Amtul 2004]; 0.005 mM for 5-[(5-thioxo-4,5-dihydro-1,3,4-oxadiazol-2-yl)methyl]-1,3,4-oxadiazole-2(3H)-thione (pH 5.0, 30°C) [Amtul 2004]; 0.005 mM for 5-[(5-thioxo-4,5-dihydro-1,3,4-thiadiazol-2-yl)methyl]-1,3,4-thiadiazole-2(3H)-thione (pH 5.0, 30°C) [Amtul 2004]; 0.005 mM for 5-[(5-thioxo-4,5-dihydro-1,3,4-oxadiazol-2-yl)methyl]-1,3,4-oxadiazole-2(3H)-thione (pH 8.2, 30°C) [Amtul 2004]; 0.005 mM for 2,2'-bi-1,3,4-thiadiazole-5,5'(4H,4'H)-dithione (pH 8.2, 30°C) [Amtul 2004]; 0.006 mM for 5-[3-(5-thioxo-4,5-dihydro-1,3,4-oxadiazol-2-yl)propyl]-1,3,4-oxadiazole-2(3H)-thione (pH 5.0, 30°C) [Amtul 2004]; 0.008 mM for 5-[(5-thioxo-4,5-dihydro-1,3,4-thiadiazol-2-yl)methyl]-1,3,4-thiadiazole-2(3H)-thione (pH 8.2, 30°C) [Amtul 2004]; 0.01 mM for 5-[3-(5-thioxo-4,5-dihydro-1,3,4-oxadiazol-2-yl)propyl]-1,3,4-oxadiazole-2(3H)-thione (pH 8.2, 30°C) [Amtul 2004]; 0.02 mM for 2,2'-bi-1,3,4-oxadiazole-5,5'(4H,4'H)-dithione (pH 5.0, 30°C) [Amtul 2004]; 0.02 mM for 5-phenyl-1,3,4-thiadiazole-2(3H)-thione (pH 5.0, 30°C) [Amtul 2004]; 0.03 mM for 2,2'-bi-1,3,4-oxadiazole-5,5'(4H,4'H)-dithione (pH 8.2, 30°C) [Amtul 2004]; 0.04 mM for 5-benzhydryl-1,3,4-oxadiazole-2(3H)-thione (pH 5.0, 30°C) [Amtul 2004]; 0.04 mM for 4-(4-benzoyl-5-thioxo-4,5-dihydro-1,3,4-thiadiazol-2-yl)phenyl benzoate (pH 5.0, 30°C) [Amtul 2004]; 0.05 mM for 5-(4-hydroxyphenyl)-1,3,4-oxadiazole-2(3H)-thione (pH 5.0, 30°C) [Amtul 2004]; 0.05 mM for 5-(4-hydroxyphenyl)-1,3,4-oxadiazole-2(3H)-thione (pH 8.2, 30°C) [Amtul 2004]; 0.06 mM for 5-benzhydryl-1,3,4-thiadiazole-2(3H)-thione (pH 5.0, 30°C) [Amtul 2004]; 0.06 mM for 5-(4-propoxyphenyl)-3-propyl-1,3,4-thiadiazole-2(3H)-thione (pH 5.0, 30°C) [Amtul 2004]; 0.09 mM for 5-pyridin-4-yl-1,3,4-oxadiazole-2(3H)-thione (pH 5.0, 30°C) [Amtul 2004]; 0.09 mM for 5-cyclohexyl-1,3,4-oxadiazole-2(3H)-thione (pH 5.0, 30°C) [Amtul 2004]; 0.09 mM for 5-pyridin-4-yl-1,3,4-oxadiazole-2(3H)-thione (pH 8.2, 30°C) [Amtul 2004]; 0.09 mM for 5-[3-(benzyloxy)phenyl]-1,3,4-oxadiazole-2(3H)-thione (pH 8.2, 30°C) [Amtul 2004]; 0.1 mM for 5-cyclohexyl-1,3,4-oxadiazole-2(3H)-thione (pH 8.2, 30°C) [Amtul 2004]; 0.1 mM for 5-phenyl-1,3,4-thiadiazole-2(3H)-thione (pH 8.2, 30°C) [Amtul 2004]; 0.11 mM for 5-pyridin-4-yl-1,3,4-thiadiazole-2(3H)-thione (pH 5.0, 30°C) [Amtul 2004]
Ki in Sporosarcina pasteurii: 0.11 mM for 5-benzhydryl-1,3,4-oxadiazole-2(3H)-thione (pH 8.2, 30°C) [Amtul 2004]; 0.11 mM for 5-pyridin-4-yl-1,3,4-thiadiazole-2(3H)-thione (pH 8.2, 30°C) [Amtul 2004]; 0.12 mM for 5-benzhydryl-1,3,4-thiadiazole-2(3H)-thione (pH 8.2, 30°C) [Amtul 2004]; 0.13 mM for 5-(1-naphthyl)-1,3,4-oxadiazole-2(3H)-thione (pH 5.0, 30°C) [Amtul 2004]; 0.13 mM for 5-(1-naphthyl)-1,3,4-oxadiazole-2(3H)-thione (pH 8.2, 30°C) [Amtul 2004]; 0.14 mM for 5-benzyl-1,3,4-oxadiazole-2(3H)-thione (pH 5.0, 30°C) [Amtul 2004]; 0.15 mM for 5-[4-(tert-butyl-dimethyl-silanyloxy)-phenyl]-3H-[1,3,4]thiadiazole-2-thione (pH 5.0, 30°C) [Amtul 2004]; 0.15 mM for 5-(3-hydroxyphenyl)-1,3,4-oxadiazole-2(3H)-thione (pH 8.2, 30°C) [Amtul 2004]; 0.16 mM for 5-(3-hydroxyphenyl)-1,3,4-oxadiazole-2(3H)-thione (pH 5.0, 30°C) [Amtul 2004]; 0.16 mM for 5-[3-(benzyloxy)phenyl]-1,3,4-oxadiazole-2(3H)-thione (pH 5.0, 30°C) [Amtul 2004]; 0.16 mM for 5-phenyl-1,3,4-oxadiazole-2(3H)-thione (pH 8.2, 30°C) [Amtul 2004]; 0.17 mM for 5-benzyl-1,3,4-oxadiazole-2(3H)-thione (pH 8.2, 30°C) [Amtul 2004]; 0.19 mM for 5-phenyl-1,3,4-oxadiazole-2(3H)-thione (pH 5.0, 30°C) [Amtul 2004]; 0.19 mM for 5-(4-propoxyphenyl)-3-propyl-1,3,4-thiadiazole-2(3H)-thione (pH 8.2, 30°C) [Amtul 2004]; 0.2 mM for 4-amino-5-pyridin-4-yl-2,4-dihydro-3H-1,2,4-triazole-3-thione (pH 8.2, 30°C) [Amtul 2004]; 0.23 mM for 5-[4-(tert-butyl-dimethyl-silanyloxy)-phenyl]-3H-[1,3,4]oxadiazole-2-thione (pH 5.0, 30°C) [Amtul 2004]; 0.23 mM for 5-[4-(tert-butyl-dimethyl-silanyloxy)-phenyl]-3H-[1,3,4]oxadiazole-2-thione (pH 8.2, 30°C) [Amtul 2004]; 0.24 mM for 4-amino-5-pyridin-4-yl-2,4-dihydro-3H-1,2,4-triazole-3-thione (pH 5.0, 30°C) [Amtul 2004]; 0.25 mM for 5-[4-(tert-butyl-dimethyl-silanyloxy)-phenyl]-3H-[1,3,4]thiadiazole-2-thione (pH 8.2, 30°C) [Amtul 2004]; 0.29 mM for 4-amino-5-(4-hydroxyphenyl)-2,4-dihydro-3H-1,2,4-triazole-3-thione (pH 8.2, 30°C) [Amtul 2004]; 0.29 mM for 4-(4-benzoyl-5-thioxo-4,5-dihydro-1,3,4-thiadiazol-2-yl)phenyl benzoate (pH 8.2, 30°C) [Amtul 2004]; 0.31 mM for 4-amino-5-(4-hydroxyphenyl)-2,4-dihydro-3H-1,2,4-triazole-3-thione (pH 5.0, 30°C) [Amtul 2004]; 0.69 mM for 5-[4-(benzyloxy)phenyl]-1,3,4-oxadiazole-2(3H)-thione (pH 5.0, 30°C) [Amtul 2004]; 0.85 mM for 5-[4-(benzyloxy)phenyl]-1,3,4-oxadiazole-2(3H)-thione (pH 8.2, 30°C) [Amtul 2004]; 0.002 mM for N-dimethyl-L-cysteine (pH 8.2) [Amtul 2006]; 0.002 mM for (2S)-2-(dimethylamino)-3-ethoxypropane-1-thiol (pH 8.2) [Amtul 2006]; 0.002 mM for (2S)-2-(dimethylamino)-3-mercaptopropan-1-ol (pH 8.2) [Amtul 2006]
Ki in Sporosarcina pasteurii: 0.002 mM for (2S)-2-(dimethylamino)-3-methoxypropane-1-thiol (pH 8.2) [Amtul 2006]; 0.006 mM for N-dimethyl-S-methyl-L-cysteine (pH 5.0) [Amtul 2006]; 0.008 mM for N-dimethyl-S-methyl-L-cysteine (pH 8.2) [Amtul 2006]; 0.009 mM for N-dimethyl-L-cysteine (pH 5.0) [Amtul 2006]; 0.011 mM for S-ethyl-L-cysteine (pH 5.0) [Amtul 2006]; 0.013 mM for (2S)-2-(dimethylamino)-3-mercaptopropan-1-ol (pH 5.0) [Amtul 2006]; 0.014 mM for S-ethyl-L-cysteine (pH 8.2) [Amtul 2006]; 0.017 mM for (2S)-2-(dimethylamino)-3-(ethylthio)propan-1-ol (pH 8.2) [Amtul 2006]; 0.018 mM for (2S)-2-(dimethylamino)-3-(ethylthio)propan-1-ol (pH 5.0) [Amtul 2006]; 0.019 mM for (2S)-2-(dimethylamino)-3-methoxypropane-1-thiol (pH 5.0) [Amtul 2006]; 0.055 mM for (2S)-2-(dimethylamino)-3-ethoxypropane-1-thiol (pH 5.0) [Amtul 2006]; 0.00017 mM for N-(N'-benzyloxycarbonylglycyl)aminomethyl(P-methyl)phosphinothioic acid [Vassiliou 2008]; 0.0175 mM for ([[(benzyloxy)carbonyl]amino]methyl)methylphosphinothioic O-acid [Vassiliou 2008]; 0.018 mM for methyl[(methylamino)methyl]phosphinic acid [Vassiliou 2008]; 0.021 mM for N-glycyl-aminomethyl(P-methyl)phosphinic acid [Vassiliou 2008]; 0.025 mM for O-benzyl-N-[[hydroxy(methyl)phosphoryl]methyl]-L-serinamide [Vassiliou 2008]; 0.037 mM for N-[[hydroxy(methyl)phosphoryl]methyl]-L-serinamide [Vassiliou 2008]; 0.043 mM for N-benzyloxycarbonylaminomethyl(P-methyl)phosphinic acid [Vassiliou 2008]; 0.12 mM for N-[[hydroxy(methyl)phosphoryl]methyl]-L-valinamide [Vassiliou 2008]; 0.135 mM for N2-[(benzyloxy)carbonyl]-N-[[hydroxy(methyl)phosphoryl]methyl]glycinamide [Vassiliou 2008]; 0.215 mM for N-[[hydroxy(methyl)phosphoryl]methyl]-L-phenylalaninamide [Vassiliou 2008]; 0.34 mM for aminomethyl(P-methyl)phosphinic acid [Vassiliou 2008]; 0.00062 mM for [(dimethylamino)methyl]methylphosphinic acid (pH 7.0, 37°C) [Berlicki 2012]; 0.013 mM for [(dimethylamino)methyl]phosphonic acid (pH 7.0, 37°C) [Berlicki 2012]; 0.018 mM for methyl[(methylamino)methyl]phosphinic acid (pH 7.0, 37°C) [Berlicki 2012]; 0.07 mM for [(methylamino)methyl]phosphonic acid (pH 7.0, 37°C) [Berlicki 2012]; 0.072 mM for [(benzylamino)methyl]methylphosphinic acid (pH 7.0, 37°C) [Berlicki 2012]; 0.095 mM for [(acetylamino)methyl]methylphosphinic acid (pH 7.0, 37°C) [Berlicki 2012]; 0.115 mM for [[benzyl(methyl)amino]methyl]phosphonic acid (pH 7.0, 37°C) [Berlicki 2012]; 0.148 mM for [(acetylamino)methyl]phosphonic acid (pH 7.0, 37°C) [Berlicki 2012]; 0.314 mM for (aminomethyl)phosphonic acid (pH 7.0, 37°C) [Berlicki 2012]

References:
[Christians 1986] Christians, S.; Kaltwasser, H. Nickel-content of urease from Bacillus pasteurii (1986), Arch. Microbiol., 145, 51-55.
[Dixon 1976] Dixon, N.E.; Gazzola, C.; Blakeley, R.L.; Zerner, B. Metal ions in enzymes using ammonia or amides (1976), Science, 191, 1144-1150.
[Houimel 1999] Houimel, M.; Mach, J.P.; Corthesy-Theulaz, I.; Fisch, I. New inhibitors of Helicobacter pylori urease holoenzyme selected from phage-displayed peptide libraries (1999), Eur. J. Biochem., 262, 774-780.
[Amtul 2004] Amtul, Z.; Rasheed, M.; Choudhary, M.I.; Rosanna, S.; Khan, K.M.; Atta Ur, R. Kinetics of novel competitive inhibitors of urease enzymes by a focused library of oxadiazoles/thiadiazoles and triazoles (2004), Biochem. Biophys. Res. Commun., 319, 1053-1063.
[Amtul 2006] Amtul, Z.; Kausar, N.; Follmer, C.; Rozmahel, R.F.; Atta-Ur-Rahman, R.F.; Kazmi, S.A.; Shekhani, M.S.; Eriksen, J.L.; Khan, K.M.; Choudhary, M.I. Cysteine based novel noncompetitive inhibitors of urease(s)- distinctive inhibition susceptibility of microbial and plant ureases (2006), Bioorg. Med. Chem., 14, 6737-6744.
[Murafuji 2006] Murafuji, T.; Azuma, T.; Miyoshi, Y.; Ishibashi, M.; Rahman, A.F.; Migita, K.; Sugihara, Y.; Mikata, Y. Inhibition of jack bean urease by organobismuth compounds (2006), Bioorg. Med. Chem. Lett., 16, 1510-1513.
[Khan 2006a] Khan, W.N.; Lodhi, M.A.; Ali, I.; Azhar-Ul-Haq, I.; Malik, A.; Bilal, S.; Gul, R.; Choudhary, M.I. New natural urease inhibitors from Ranunculus repens (2006), J. Enzyme Inhib. Med. Chem., 21, 17-19.
[Olivera-Severo 2006] Olivera-Severo, D.; Wassermann, G.E.; Carlini, C.R. Bacillus pasteurii urease shares with plant ureases the ability to induce aggregation of blood platelets (2006), Arch. Biochem. Biophys., 452, 149-155.
[Ayaz 2006] Ayaz, M.; Lodhi, M.A.; Riaz, M.; Ul-haq, A.; Malik, A.; Choudhary, M.I. Novel urease inhibitors from Daphne oleoids (2006), J. Enzyme Inhib. Med. Chem., 21, 527-529.
[Mulinari 2007] Mulinari, F.; Staniscuaski, F.; Bertholdo-Vargas, L.R.; Postal, M.; Oliveira-Neto, O.B.; Rigden, D.J.; Grossi-de-Sa, M.F.; Carlini, C.R. Jaburetox-2Ec: An insecticidal peptide derived from an isoform of urease from the plant Canavalia ensiformis (2007), Peptides, 28, 2042-2050.
[Follmer 2008] Follmer, C. Insights into the role and structure of plant ureases (2008), Phytochemistry, 69, 18-28.
[Zaheer-ul-Haq 2008] Zaheer-ul-Haq, K.; Lodhi, M.A.; Ahmad Nawaz, S.; Iqbal, S.; Mohammed Khan, K.; Rode, B.M.; Atta-ur-Rahman, B.M.; Choudhary, M.I. 3D-QSAR CoMFA studies on bis-coumarine analogues as urease inhibitors: a strategic design in anti-urease agents (2008), Bioorg. Med. Chem., 16, 3456-3461.
[Font 2008] Font, M.; Dominguez, M.J.; Sanmartin, C.; Palop, J.A.; San-Francisco, S.; Urrutia, O.; Houdusse, F.; Garcia-Mina, J.M. Structural characteristics of phosphoramide derivatives as urease inhibitors. Requirements for activity (2008), J. Agric. Food Chem., 56, 8451-8460.
[Kot 2008] Kot, M.; Bicz, A. Inactivation of jack bean urease by N-ethylmaleimide: pH dependence, reversibility and thiols influence (2008), J. Enzyme Inhib. Med. Chem., 23, 514-520.
[Krajewska 2008] Krajewska, B. Mono- (Ag, Hg) and di- (Cu, Hg) valent metal ions effects on the activity of jack bean urease. Probing the modes of metal binding to the enzyme (2008), J. Enzyme Inhib. Med. Chem., 23, 535-542.
[Ansari 2009] Ansari, F.L.; Wadood, A.; Ullah, A.; Iftikhar, F.; Ul-Haq, Z. In silico studies of urease inhibitors to explore ligand-enzyme interactions (2009), J. Enzyme Inhib. Med. Chem., 24, 151-156.
[Vassiliou 2008] Vassiliou, S.; Grabowiecka, A.; Kosikowska, P.; Yiotakis, A.; Kafarski, P.; Berlicki, L. Design, synthesis, and evaluation of novel organophosphorus inhibitors of bacterial ureases (2008), J. Med. Chem., 51, 5736-5744.
[Balasubramanian 2009] Balasubramanian, A.; Ponnuraj, K. Purification, crystallization and preliminary X-ray analysis of urease from jack bean (Canavalia ensiformis) (2009), Acta Crystallogr. Sect. F, 65, 949-951.
[Marlier 2010] Marlier, J.F.; Robins, L.I.; Tucker, K.A.; Rawlings, J.; Anderson, M.A.; Cleland, W.W. A Kinetic and Isotope Effect Investigation of the Urease-Catalyzed Hydrolysis of Hydroxyurea (2010), Biochemistry, 49, 8213-8219.
[Kot 2010] Kot, M.; Karcz, W.; Zaborska, W. 5-Hydroxy-1,4-naphthoquinone (juglone) and 2-hydroxy-1,4-naphthoquinone (lawsone) influence on jack bean urease activity: Elucidation of the difference in inhibition activity (2010), Bioorg. Chem., 38, 132-137.
[Shabana 2010] Shabana, S.; Kawai, A.; Kai, K.; Akiyama, K.; Hayashi, H. Inhibitory activity against urease of quercetin glycosides isolated from Allium cepa and Psidium guajava (2010), Biosci. Biotechnol. Biochem., 74, 878-880.
[You 2010] You, Z.L.; Ni, L.L.; Shi, D.H.; Bai, S. Synthesis, structures, and urease inhibitory activities of three copper(II) and zinc(II) complexes with 2-{[2-(2-hydroxyethylamino)ethylimino]methyl}-4-nitrophenol (2010), Eur. J. Med. Chem., 45, 3196-3199.
[Arfan 2010] Arfan, M.; Ali, M.; Ahmad, H.; Anis, I.; Khan, A.; Choudhary, M.I.; Shah, M.R. Urease inhibitors from Hypericum oblongifolium WALL (2010), J. Enzyme Inhib. Med. Chem., 25, 296-299.
[Akhtar 2010] Akhtar, T.; Hameed, S.; Khan, K.M.; Khan, A.; Choudhary, M.I. Design, synthesis, and urease inhibition studies of some 1,3,4-oxadiazoles and 1,2,4-triazoles derived from mandelic acid (2010), J. Enzyme Inhib. Med. Chem., 25, 572-576.
[Krajewska 2011] Krajewska, B.; Brindell, M. Urease activity and l-ascorbic acid (2011), J. Enzyme Inhib. Med. Chem., 26, 309-318.
[Balasubramanian 2010] Balasubramanian, A.; Ponnuraj, K. Crystal structure of the first plant urease from jack bean: 83 years of journey from its first crystal to molecular structure (2010), J. Mol. Biol., 400, 274-283.
[Krajewska 2009] Krajewska, B. Ureases I. Functional, catalytic and kinetic properties: A review (2009), J. Mol. Catal. B, 59, 9-21.
[Khan 2010a] Khan, K.M.; Wadood, A.; Ali, M.; Zia-Ullah, M.; Ul-Haq, Z.; Lodhi, M.A.; Khan, M.; Perveen, S.; Choudhary, M.I. Identification of potent urease inhibitors via ligand- and structure-based virtual screening and in vitro assays (2010), J. Mol. Graph. Model., 28, 792-798.
[Mangaldas 2010] Mangaldas, K.; Rajput, Y.; Sharma, R. Urease immobilization on arylamine glass beads and its characterization (2010), J. Plant Biochem. Biotechnol., 19, 73-77.
[Berlicki 2012] Berlicki, L.; Bochno, M.; Grabowiecka, A.; Bialas, A.; Kosikowska, P.; Kafarski, P. N-Substituted aminomethanephosphonic and aminomethane-P-methylphosphinic acids as inhibitors of ureases (2012), Amino Acids, 42, 1937-1945.
[Mulinari 2011] Mulinari, F.; Becker-Ritt, A.B.; Demartini, D.R.; Ligabue-Braun, R.; Staniscuaski, F.; Verli, H.; Fragoso, R.R.; Schroeder, E.K.; Carlini, C.R.; Grossi-de-Sa, M.F. Characterization of JBURE-IIb isoform of Canavalia ensiformis (L.) DC urease (2011), Biochim. Biophys. Acta, 1814, 1758-1768.
[Khan 2010b] Khan, I.; Ali, S.; Hameed, S.; Rama, N.H.; Hussain, M.T.; Wadood, A.; Uddin, R.; Ul-Haq, Z.; Khan, A.; Ali, S.; Choudhary, M.I. Synthesis, antioxidant activities and urease inhibition of some new 1,2,4-triazole and 1,3,4-thiadiazole derivatives (2010), Eur. J. Med. Chem., 45, 5200-5207.
[Aslam 2011] Aslam, M.A.; Mahmood, S.U.; Shahid, M.; Saeed, A.; Iqbal, J. Synthesis, biological assay in vitro and molecular docking studies of new Schiff base derivatives as potential urease inhibitors (2011), Eur. J. Med. Chem., 46, 5473-5479.
[Defferrari 2011] Defferrari, M.S.; Demartini, D.R.; Marcelino, T.B.; Pinto, P.M.; Carlini, C.R. Insecticidal effect of Canavalia ensiformis major urease on nymphs of the milkweed bug Oncopeltus fasciatus and characterization of digestive peptidases (2011), Insect Biochem. Mol. Biol., 41, 388-399.
[Lodhi 2014] Lodhi, M.A.; Shams, S.; Choudhary, M.I.; Lodhi, A.; Ul-Haq, Z.; Jalil, S.; Nawaz, S.A.; Khan, K.M.; Iqbal, S.; Rahman, A.U. Structural basis of binding and rationale for the potent urease inhibitory activity of biscoumarins (2014), BioMed Res. Int., 2014, 935039.
[Khan 2014a] Khan, K.; Rahim, F.; Khan, A.; Shabeer, M.; Hussain, S.; Rehman, W.; Taha, M.; Khan, M.; Perveen, S.; Choudhary, M. Synthesis and structure-activity relationship of thiobarbituric acid derivatives as potent inhibitors of urease (2014), Bioorg. Med. Chem., 22, 4119-4123.
[Benini 2013] Benini, S.; Kosikowska, P.; Cianci, M.; Mazzei, L.; Vara, A.; Berlicki, L.; Ciurli, S. The crystal structure of Sporosarcina pasteurii urease in a complex with citrate provides new hints for inhibitor design (2013), J. Biol. Inorg. Chem., 18, 391-399.
[Benini 2014] Benini, S.; Cianci, M.; Mazzei, L.; Ciurli, S. Fluoride inhibition of Sporosarcina pasteurii urease: structure and thermodynamics (2014), J. Biol. Inorg. Chem., 19, 1243-1261.
[Tekiner 2012] Tekiner, P.; Percin, I.; Erguen, B.; Yavuz, H.; Aksoez, E. Purification of urease from jack bean (Canavalia ensiformis) with copper (II) chelated poly(hydroxyethyl methacrylate-N-methacryloyl-(L)-histidine methyl ester) cryogels (2012), J. Mol. Recognit., 25, 549-554.
[Dogac 2016] Dogac, Y.I.; Teke, M. Synthesis and characterisation of biocompatible polymer-conjugated magnetic beads for enhancement stability of urease (2016), Appl. Biochem. Biotechnol., 179, 94-110 .
[Tian 2015] Tian, B.; Wong, W.Y.; Hegmann, E.; Gaspar, K.; Kumar, P.; Chao, H. Production and characterization of a camelid single domain antibody-urease enzyme conjugate for the treatment of cancer (2015), Bioconjug. Chem., 26, 1144-1155 .
[Bano 2018] Bano, B.; Kanwal, B.; Khan, K.M.; Lodhi, A.; Salar, U.; Begum, F.; Ali, M.; Taha, M.; Perveen, S. Synthesis, in vitro urease inhibitory activity, and molecular docking studies of thiourea and urea derivatives (2018), Bioorg. Chem., 80, 129-144 .
[Mazzei 2016] Mazzei, L.; Cianci, M.; Benini, S.; Bertini, L.; Musiani, F.; Ciurli, S. Kinetic and structural studies reveal a unique binding mode of sulfite to the nickel center in urease (2016), J. Inorg. Biochem., 154, 42-49 .
[Mazzei 2017] Mazzei, L.; Cianci, M.; Musiani, F.; Lente, G.; Palombo, M.; Ciurli, S. Inactivation of urease by catechol kinetics and structure (2017), J. Inorg. Biochem., 166, 182-189 .